Virtual Cell model: Brown et al 2011 Purkinje Biochem-Electrophysiol SCA (part 8 of 8)

This is the PPR Model, a simplified model of the cerebellar Purkinje neuron that combines electrophysiology with detailed biochemistry. This model accompanies the 2010 manuscript entitled "Virtual NEURON: a Strategy For Merged Biochemical and Electrophysiological Modeling" by Sherry-Ann Brown, Ion Moraru, James Schaff, and Leslie M. Loew.

The PPR model developed in NEURON can be accessed in ModelDb (http://senselab.med.yale.edu/ModelDb/) by searching for the authors. 

Compartment mapping to manuscript description in Figure 1b:

i - soma
ii - maindendite
iii - smoothdistaldendriteshort
iv - smoothdistaldendritelong
v - spinydistaldendrite
vi - adjacentdendrite
vii - spine
viii - IO1smoooth
ix - IO1spiny
x - IO2smooth
xi - IO2spiny
xii - IO3smooth
xiii - IO3spiny
xiv - IO4smooth
xv - IO4spiny
xvi - IO5spiny
xvii - IO6spiny

484. KD_IO4smM: K_Extracellular [Extracellular] <=> K_IO4sm [IO4sm]
   modifiers: mKD_IO4smM [IO4smM], hKD_IO4smM [IO4smM]
   rate = 0.0
   with carrierValence = 1 1, gKD = (gKDmaxIO4sm * mKD_IO4smM * hKD_IO4smM) nS.um-2, gKDmaxIO4sm = 0.759636 1.0E-21 A2.s3.item-2.kg-1
   in IO4smM
485. CaE_spine: Ca_Extracellular [Extracellular] <=> Ca_spine [spine]
   modifiers: mCaE_SM [SM], hCaE_SM [SM]
   rate = 0.0
   with carrierValence = 2 1, gCaE = (gCaEmax * mCaE_SM * hCaE_SM) nS.um-2
   in SM
486. Leak_IO5spM: ion_Extracellular [Extracellular] <=> ion_IO5sp [IO5sp]
   rate = 0.0
   with carrierValence = 1 1, gLIO5sp = 0.00257442 nS.um-2
   in IO5spM
487. I_from_Spine_to_adjden: ion_Extracellular [Extracellular] <=> ion_adjacent_dendrite [adjacent dendrite]
   rate = 0.0
   with carrierValence = 1 1
   in AM
488. KM_adjden: K_Extracellular [Extracellular] <=> K_adjacent_dendrite [adjacent dendrite]
   modifier: mKM_AM [AM]
   rate = 0.0
   with carrierValence = 1 1, gKM = (gKMmax * mKM_AM) nS.um-2
   in AM
489. I_from_IO5sp_to_Spiny_Distal_Dendrite: ion_Extracellular [Extracellular] <=> ion_spiny_distal_dendrite [spiny distal dendrite]
   rate = 0.0
   with carrierValence = 1 1
   in spDM
490. CaT_IO1smM: Ca_Extracellular [Extracellular] <=> Ca_IO1sm [IO1sm]
   modifiers: mCaT_IO1smM [IO1smM], hCaT_IO1smM [IO1smM]
   rate = 0.0
   with carrierValence = 2 1, gCaT = (gCaTmaxIO1sm * mCaT_IO1smM * hCaT_IO1smM) 1
   in IO1smM
491. CaE_IO5spM: Ca_Extracellular [Extracellular] <=> Ca_IO5sp [IO5sp]
   modifiers: mCaE_IO5spM [IO5spM], hCaE_IO5spM [IO5spM]
   rate = 0.0
   with carrierValence = 2 1, gCaE = (gCaEmaxIO5sp * mCaE_IO5spM * hCaE_IO5spM) nS.um-2
   in IO5spM
492. Khh_IO2smM: K_Extracellular [Extracellular] <=> K_IO2sm [IO2sm]
   modifier: mKhh_IO2smM [IO2smM]
   rate = 0.0
   with carrierValence = 1 1, gKhh = (gKhhmaxIO2sm * (mKhh_IO2smM ^ 4.0)) nS.um-2, gKhhmaxIO2sm = 0.00548327 1.0E-45 A2.m4.s3.item-4.kg-1
   in IO2smM
493. KD_IO3spM: K_Extracellular [Extracellular] <=> K_IO3sp [IO3sp]
   modifiers: mKD_IO3spM [IO3spM], hKD_IO3spM [IO3spM]
   rate = 0.0
   with carrierValence = 1 1, gKD = (gKDmaxIO3sp * mKD_IO3spM * hKD_IO3spM) nS.um-2, gKDmaxIO3sp = 1.89899 1.0E-21 A2.s3.item-2.kg-1
   in IO3spM
494. KD_IO3smM: K_Extracellular [Extracellular] <=> K_IO3sm [IO3sm]
   modifiers: mKD_IO3smM [IO3smM], hKD_IO3smM [IO3smM]
   rate = 0.0
   with carrierValence = 1 1, gKD = (gKDmaxIO3sm * mKD_IO3smM * hKD_IO3smM) nS.um-2, gKDmaxIO3sm = 0.580238 1.0E-21 A2.s3.item-2.kg-1
   in IO3smM
495. CaP2_IO2smM: Ca_Extracellular [Extracellular] <=> Ca_IO2sm [IO2sm]
   modifier: mCaP2_IO2smM [IO2smM]
   rate = 0.0
   with carrierValence = 2 1, gCaP2 = (gCaP2maxIO2sm * mCaP2_IO2smM) nS.um-2
   in IO2smM
496. drive_pump_IO2spM: Ca_shell_Extracellular [Extracellular] <=> Ca_shell_IO2sp [IO2sp]
   rate = (IO2sp * pumpon * drive_pump / IO2spM)
   with drive_pump = - (Ca_shell_IO2sp * kt / (Ca_shell_IO2sp + kd)) uM.s-1, pumpon = 1 1
   in IO2spM
497. CaP2_IO3spM: Ca_Extracellular [Extracellular] <=> Ca_IO3sp [IO3sp]
   modifier: mCaP2_IO3spM [IO3spM]
   rate = 0.0
   with carrierValence = 2 1, gCaP2 = (gCaP2maxIO3sp * mCaP2_IO3spM) nS.um-2
   in IO3spM
498. KC3_smoothdistdenlong: K_Extracellular [Extracellular] <=> K_smooth_distal_dendrite_long [smooth distal dendrite long]
   modifiers: mKC3_smDlongM [smDlongM], zKC3_smDlongM [smDlongM]
   rate = 0.0
   with carrierValence = 1 1, gKC3 = (gKC3max * mKC3_smDlongM * (zKC3_smDlongM ^ 2.0)) nS.um-2
   in smDlongM
499. KD_spinydistden: K_Extracellular [Extracellular] <=> K_spiny_distal_dendrite [spiny distal dendrite]
   modifiers: mKD_spDM [spDM], hKD_spDM [spDM]
   rate = 0.0
   with carrierValence = 1 1, gKD = (gKDmax * mKD_spDM * hKD_spDM) nS.um-2
   in spDM
500. I_from_Smooth_Distal_Dendrite_Long_to_IO4sm: ion_Extracellular [Extracellular] <=> ion_IO4sm [IO4sm]
   rate = 0.0
   with carrierValence = 1 1
   in IO4smM
501. K23_IO1smM: K_Extracellular [Extracellular] <=> K_IO1sm [IO1sm]
   modifiers: mK23_IO1smM [IO1smM], zK23_IO1smM [IO1smM]
   rate = 0.0
   with carrierValence = 1 1, gK23 = (gK23maxIO1sm * mK23_IO1smM * (zK23_IO1smM ^ 2.0)) nS.um-2, gK23maxIO1sm = 0.00410464 1.0E-33 A2.m2.s3.item-3.kg-1
   in IO1smM
502. CaT_spinydistden: Ca_Extracellular [Extracellular] <=> Ca_spiny_distal_dendrite [spiny distal dendrite]
   modifiers: mCaT_spDM [spDM], hCaT_spDM [spDM]
   rate = 0.0
   with carrierValence = 2 1, gCaT = (gCaTmax * mCaT_spDM * hCaT_spDM) 1
   in spDM
503. Leak_soma: ion_Extracellular [Extracellular] <=> ion_soma [soma]
   rate = 0.0
   with carrierValence = 1 1, gLsoma = 0.0006 nS.um-2
   in PM
504. CaE_IO2spM: Ca_Extracellular [Extracellular] <=> Ca_IO2sp [IO2sp]
   modifiers: mCaE_IO2spM [IO2spM], hCaE_IO2spM [IO2spM]
   rate = 0.0
   with carrierValence = 2 1, gCaE = (gCaEmaxIO2sp * mCaE_IO2spM * hCaE_IO2spM) nS.um-2
   in IO2spM
505. I_from_IO6sp_to_Adjacent_Dendrite: ion_Extracellular [Extracellular] <=> ion_adjacent_dendrite [adjacent dendrite]
   rate = 0.0
   with carrierValence = 1 1
   in AM
506. KC3_smoothdistdenshort: K_Extracellular [Extracellular] <=> K_smooth_distal_dendrite_short [smooth distal dendrite short]
   modifiers: mKC3_smDshortM [smDshortM], zKC3_smDshortM [smDshortM]
   rate = 0.0
   with carrierValence = 1 1, gKC3 = (gKC3max * mKC3_smDshortM * (zKC3_smDshortM ^ 2.0)) nS.um-2
   in smDshortM
507. KM_smoothdistdenshort: K_Extracellular [Extracellular] <=> K_smooth_distal_dendrite_short [smooth distal dendrite short]
   modifier: mKM_smDshortM [smDshortM]
   rate = 0.0
   with carrierValence = 1 1, gKM = (gKMmax * mKM_smDshortM) nS.um-2
   in smDshortM
508. drive_channel_smDlongM: Ca_shell_Extracellular [Extracellular] <=> Ca_shell_smooth_distal_dendrite_long [smooth distal dendrite long]
   modifiers: mCaT_smDlongM [smDlongM], hCaT_smDlongM [smDlongM], mCaE_smDlongM [smDlongM], hCaE_smDlongM [smDlongM], mCaP2_smDlongM [smDlongM]
   rate = ((drive_channel > 0.0) * smooth_distal_dendrite_long * drive_channel / smDlongM)
   with drive_channel = (Ica_smDlongM / (2.0 * _F_nmol_ * depth)) 1000 mol.m-3.s-1, Ica_smDlongM = ((gCaP2 * (VCaP2 - Voltage_smDlongM)) + (gCaT * (VCaT - Voltage_smDlongM)) + (gCaE * (VCaE - Voltage_smDlongM))), gCaT = (gCaTmax * mCaT_smDlongM * hCaT_smDlongM) nS.um-2, gCaE = (gCaEmax * mCaE_smDlongM * hCaE_smDlongM) nS.um-2, gCaP2 = (gCaP2max * mCaP2_smDlongM) nS.um-2
   in smDlongM
509. I_from_IO3sp_to_IO3sm: ion_Extracellular [Extracellular] <=> ion_IO3sm [IO3sm]
   rate = 0.0
   with carrierValence = 1 1
   in IO3smM
510. I_from_Adjacent_Dendrite_to_spine: ion_Extracellular [Extracellular] <=> ion_spine [spine]
   rate = 0.0
   with carrierValence = 1 1
   in SM
511. KC3_IO1smM: K_Extracellular [Extracellular] <=> K_IO1sm [IO1sm]
   modifiers: mKC3_IO1smM [IO1smM], zKC3_IO1smM [IO1smM]
   rate = 0.0
   with carrierValence = 1 1, gKC3 = (gKC3maxIO1sm * mKC3_IO1smM * (zKC3_IO1smM ^ 2.0)) nS.um-2, gKC3maxIO1sm = 0.631484 1.0E-33 A2.m2.s3.item-3.kg-1
   in IO1smM
512. I_from_Adjacent_Dendrite_to_IO6sp: ion_Extracellular [Extracellular] <=> ion_IO6sp [IO6sp]
   rate = 0.0
   with carrierValence = 1 1
   in IO6spM
513. Khh_IO4spM: K_Extracellular [Extracellular] <=> K_IO4sp [IO4sp]
   modifier: mKhh_IO4spM [IO4spM]
   rate = 0.0
   with carrierValence = 1 1, gKhh = (gKhhmaxIO4sp * (mKhh_IO4spM ^ 4.0)) nS.um-2, gKhhmaxIO4sp = 0.0169319 1.0E-45 A2.m4.s3.item-4.kg-1
   in IO4spM
514. I_from_IO4sp_to_IO4sm: ion_Extracellular [Extracellular] <=> ion_IO4sm [IO4sm]
   rate = 0.0
   with carrierValence = 1 1
   in IO4smM
515. drive_pump_IO3spM: Ca_shell_Extracellular [Extracellular] <=> Ca_shell_IO3sp [IO3sp]
   rate = (IO3sp * pumpon * drive_pump / IO3spM)
   with drive_pump = - (Ca_shell_IO3sp * kt / (Ca_shell_IO3sp + kd)) uM.s-1, pumpon = 1 1
   in IO3spM
516. K23_spinydistden: K_Extracellular [Extracellular] <=> K_spiny_distal_dendrite [spiny distal dendrite]
   modifiers: mK23_spDM [spDM], zK23_spDM [spDM]
   rate = 0.0
   with carrierValence = 1 1, gK23 = (gK23max * mK23_spDM * (zK23_spDM ^ 2.0)) nS.um-2
   in spDM
517. K23_IO3smM: K_Extracellular [Extracellular] <=> K_IO3sm [IO3sm]
   modifiers: mK23_IO3smM [IO3smM], zK23_IO3smM [IO3smM]
   rate = 0.0
   with carrierValence = 1 1, gK23 = (gK23maxIO3sm * mK23_IO3smM * (zK23_IO3smM ^ 2.0)) nS.um-2, gK23maxIO3sm = 0.00251437 1.0E-33 A2.m2.s3.item-3.kg-1
   in IO3smM
518. KA_IO4smM: K_Extracellular [Extracellular] <=> K_IO4sm [IO4sm]
   modifiers: mKA_IO4smM [IO4smM], hKA_IO4smM [IO4smM]
   rate = 0.0
   with carrierValence = 1 1, gKA = (gKAmaxIO4sm * (mKA_IO4smM ^ 4.0) * hKA_IO4smM) nS.um-2, gKAmaxIO4sm = 0.675232 1.0E-57 A2.m6.s3.item-5.kg-1
   in IO4smM
519. SERCA_flux: Ca_spine [spine] <=> Ca_ER_spine [ER_spine]
   modifier: ERDensity [ER_SM] (raises the rate)
   rate = (spineBiochemon * ERDensity_ER_SM * vP * Ca_spine * Ca_spine / ((kP * kP) + (Ca_spine * Ca_spine)))
   with kP = 0.27, vP = 3.75 uM.um3.molecules-1.s-1
   in ER_SM
520. K23_IO4spM: K_Extracellular [Extracellular] <=> K_IO4sp [IO4sp]
   modifiers: mK23_IO4spM [IO4spM], zK23_IO4spM [IO4spM]
   rate = 0.0
   with carrierValence = 1 1, gK23 = (gK23maxIO4sp * mK23_IO4spM * (zK23_IO4spM ^ 2.0)) nS.um-2, gK23maxIO4sp = 0.0110057 1.0E-33 A2.m2.s3.item-3.kg-1
   in IO4spM
521. CaE_adjden: Ca_Extracellular [Extracellular] <=> Ca_adjacent_dendrite [adjacent dendrite]
   modifiers: mCaE_AM [AM], hCaE_AM [AM]
   rate = 0.0
   with carrierValence = 2 1, gCaE = (gCaEmax * mCaE_AM * hCaE_AM) nS.um-2
   in AM
522. KC3_spine: K_Extracellular [Extracellular] <=> K_spine [spine]
   modifiers: mKC3_SM [SM], zKC3_SM [SM]
   rate = 0.0
   with carrierValence = 1 1, gKC3 = (gKC3max * mKC3_SM * (zKC3_SM ^ 2.0)) nS.um-2
   in SM
523. Leak_smoothdistdenlong: ion_Extracellular [Extracellular] <=> ion_smooth_distal_dendrite_long [smooth distal dendrite long]
   rate = 0.0
   with carrierValence = 1 1
   in smDlongM
524. KA_IO3spM: K_Extracellular [Extracellular] <=> K_IO3sp [IO3sp]
   modifiers: mKA_IO3spM [IO3spM], hKA_IO3spM [IO3spM]
   rate = 0.0
   with carrierValence = 1 1, gKA = (gKAmaxIO3sp * (mKA_IO3spM ^ 4.0) * hKA_IO3spM) nS.um-2, gKAmaxIO3sp = 1.68799 1.0E-57 A2.m6.s3.item-5.kg-1
   in IO3spM
525. Leak_IO3spM: ion_Extracellular [Extracellular] <=> ion_IO3sp [IO3sp]
   rate = 0.0
   with carrierValence = 1 1, gLIO3sp = 0.00443097 nS.um-2
   in IO3spM
526. CaT_spine: Ca_Extracellular [Extracellular] <=> Ca_spine [spine]
   modifiers: mCaT_SM [SM], hCaT_SM [SM]
   rate = 0.0
   with carrierValence = 2 1, gCaT = (gCaTmax * mCaT_SM * hCaT_SM) 1
   in SM
527. drive_channel_IO4smM: Ca_shell_Extracellular [Extracellular] <=> Ca_shell_IO4sm [IO4sm]
   modifiers: mCaT_IO4smM [IO4smM], hCaT_IO4smM [IO4smM], mCaE_IO4smM [IO4smM], hCaE_IO4smM [IO4smM], mCaP2_IO4smM [IO4smM]
   rate = ((drive_channel > 0.0) * IO4sm * drive_channel / IO4smM)
   with drive_channel = (icaadjust * Ica_IO4smM / (2.0 * _F_nmol_ * depth)) 1000 mol.m-3.s-1, Ica_IO4smM = ((gCaP2 * (VCaP2 - Voltage_IO4smM)) + (gCaT * (VCaT - Voltage_IO4smM)) + (gCaE * (VCaE - Voltage_IO4smM))), icaadjust = 1.18478, gCaT = (gCaTmaxIO4sm * mCaT_IO4smM * hCaT_IO4smM), gCaE = (gCaEmaxIO4sm * mCaE_IO4smM * hCaE_IO4smM), gCaP2 = (gCaP2maxIO4sm * mCaP2_IO4smM)
   in IO4smM
528. Leak_spinydistden: ion_Extracellular [Extracellular] <=> ion_spiny_distal_dendrite [spiny distal dendrite]
   rate = 0.0
   with carrierValence = 1 1
   in spDM
529. Leak_maindend: ion_Extracellular [Extracellular] <=> ion_main_dendrite [main dendrite]
   rate = 0.0
   with carrierValence = 1 1
   in MM
530. CaE_IO3spM: Ca_Extracellular [Extracellular] <=> Ca_IO3sp [IO3sp]
   modifiers: mCaE_IO3spM [IO3spM], hCaE_IO3spM [IO3spM]
   rate = 0.0
   with carrierValence = 2 1, gCaE = (gCaEmaxIO3sp * mCaE_IO3spM * hCaE_IO3spM) nS.um-2
   in IO3spM
531. drive_channel_PM: Ca_shell_Extracellular [Extracellular] <=> Ca_shell_soma [soma]
   modifier: mCaP2_PM [PM]
   rate = ((drive_channel > 0.0) * soma * drive_channel / PM)
   with drive_channel = (Ica_PM / (2.0 * _F_nmol_ * depth)) 24 mol.m-3.s-1, Ica_PM = (gCaP2 * (VCaP2 - Voltage_PM)), gCaP2 = (gCaP2maxsoma * mCaP2_PM) nS.um-2
   in PM
532. Kh_soma: K_Extracellular [Extracellular] <=> K_soma [soma]
   modifier: mKh_PM [PM]
   rate = 0.0
   with carrierValence = 1 1, VKh = -30 mV, gKh = (gKhmax * mKh_PM) nS.um-2, gKhmax = 0.005 1.0E-9 A2.s3.item-1.kg-1.m-2
   in PM
533. drive_pump_IO2smM: Ca_shell_Extracellular [Extracellular] <=> Ca_shell_IO2sm [IO2sm]
   rate = (IO2sm * pumpon * drive_pump / IO2smM)
   with drive_pump = - (Ca_shell_IO2sm * kt / (Ca_shell_IO2sm + kd)) uM.s-1, pumpon = 1 1
   in IO2smM
534. KM_IO2smM: K_Extracellular [Extracellular] <=> K_IO2sm [IO2sm]
   modifier: mKM_IO2smM [IO2smM]
   rate = 0.0
   with carrierValence = 1 1, gKM = (gKMmaxIO2sm * mKM_IO2smM) nS.um-2, gKMmaxIO2sm = 9.13879e-05 1.0E-9 A2.s3.item-1.kg-1.m-2
   in IO2smM
535. KA_maindend: K_Extracellular [Extracellular] <=> K_main_dendrite [main dendrite]
   modifiers: mKA_MM [MM], hKA_MM [MM]
   rate = 0.0
   with carrierValence = 1 1, gKA = (gKAmax * (mKA_MM ^ 4.0) * hKA_MM) nS.um-2
   in MM
536. CaT_IO3smM: Ca_Extracellular [Extracellular] <=> Ca_IO3sm [IO3sm]
   modifiers: mCaT_IO3smM [IO3smM], hCaT_IO3smM [IO3smM]
   rate = 0.0
   with carrierValence = 2 1, gCaT = (gCaTmaxIO3sm * mCaT_IO3smM * hCaT_IO3smM) 1
   in IO3smM
537. KC3_adjden: K_Extracellular [Extracellular] <=> K_adjacent_dendrite [adjacent dendrite]
   modifiers: mKC3_AM [AM], zKC3_AM [AM]
   rate = 0.0
   with carrierValence = 1 1, gKC3 = (gKC3max * mKC3_AM * (zKC3_AM ^ 2.0)) nS.um-2
   in AM
538. KC3_IO6spM: K_Extracellular [Extracellular] <=> K_IO6sp [IO6sp]
   modifiers: mKC3_IO6spM [IO6spM], zKC3_IO6spM [IO6spM]
   rate = 0.0
   with carrierValence = 1 1, gKC3 = (gKC3maxIO6sp * mKC3_IO6spM * (zKC3_IO6spM ^ 2.0)) nS.um-2, gKC3maxIO6sp = 0.773639 1.0E-33 A2.m2.s3.item-3.kg-1
   in IO6spM
539. KA_soma: K_Extracellular [Extracellular] <=> K_soma [soma]
   modifiers: mKA_PM [PM], hKA_PM [PM]
   rate = 0.0
   with carrierValence = 1 1, gKA = (gKAmaxsoma * (mKA_PM ^ 4.0) * hKA_PM) nS.um-2, gKAmaxsoma = 0.15 1.0E-57 A2.m6.s3.item-5.kg-1
   in PM
540. Khh_spine: K_Extracellular [Extracellular] <=> K_spine [spine]
   modifier: mKhh_SM [SM]
   rate = 0.0
   with carrierValence = 1 1, gKhh = (gKhhmax * (mKhh_SM ^ 4.0)) nS.um-2
   in SM
541. K23_IO2smM: K_Extracellular [Extracellular] <=> K_IO2sm [IO2sm]
   modifiers: mK23_IO2smM [IO2smM], zK23_IO2smM [IO2smM]
   rate = 0.0
   with carrierValence = 1 1, gK23 = (gK23maxIO2sm * mK23_IO2smM * (zK23_IO2smM ^ 2.0)) nS.um-2
   in IO2smM
542. KM_IO3smM: K_Extracellular [Extracellular] <=> K_IO3sm [IO3sm]
   modifier: mKM_IO3smM [IO3smM]
   rate = 0.0
   with carrierValence = 1 1, gKM = (gKMmaxIO3sm * mKM_IO3smM) nS.um-2, gKMmaxIO3sm = 6.44709e-05 1.0E-9 A2.s3.item-1.kg-1.m-2
   in IO3smM
543. I_from_Spiny_Distal_Dendrite_to_adjden: ion_Extracellular [Extracellular] <=> ion_adjacent_dendrite [adjacent dendrite]
   rate = 0.0
   with carrierValence = 1 1
   in AM
544. I_from_Main_Dendrite_to_soma: ion_Extracellular [Extracellular] <=> ion_soma [soma]
   rate = 0.0
   with carrierValence = 1 1
   in PM
545. CaE_IO1spM: Ca_Extracellular [Extracellular] <=> Ca_IO1sp [IO1sp]
   modifiers: mCaE_IO1spM [IO1spM], hCaE_IO1spM [IO1spM]
   rate = 0.0
   with carrierValence = 2 1, gCaE = (gCaEmaxIO1sp * mCaE_IO1spM * hCaE_IO1spM) nS.um-2
   in IO1spM
546. I_from_IO4sm_to_IO4sp: ion_Extracellular [Extracellular] <=> ion_IO4sp [IO4sp]
   rate = 0.0
   with carrierValence = 1 1
   in IO4spM

Parameters
Vrest = -67.7 mV; celcius = 37 1; v = Voltage_PM mV; v_MM = Voltage_MM mV; v_AM = Voltage_AM mV; v_SM = Voltage_SM mV; Ca_inf = 0.04 uM; taur = 0.002 s; kt = 40 uM.s-1; kd = 0.04 uM; FARADAY = 96489 C; depth = 0.1 um
ica_smDM = 0 10 A.m-2; gCaTmax = 0.015; VCaT = 135 mV; gCaEmax = 0.08 1.0E-21 A2.s3.item-2.kg-1; VCaE = 135 mV; VCaP2 = 135 mV; biochemOn = 1 1; VL = -80 mV; Vkhh = -85 mV; VKM = -85 mV; VKD = -85 mV; VKC3 = -85 mV
VKA = -85 mV; VK23 = -85 mV; tau_zKC3 = 10 molecules.um-2.s-1; tau_zK23 = 10 molecules.um-2.s-1; stim = 1 1.0E12 item.m-2.s-2; r_d = 1; q10 = (3.0 ^ (0.1 * ( - 37.0 + celcius))); lc = 5.6265; l_star = 27.9812; K = 10000 1.0E-4; Ica_unit = 0.1 10; gL = 0.0021 nS.um-2
gKC3max = 0.6 1.0E-33 A2.m2.s3.item-3.kg-1; gKDmax = 0.9 1.0E-21 A2.s3.item-2.kg-1; gKMmax = 0.0001 1.0E-9 A2.s3.item-1.kg-1.m-2; gKhhmax = 0.006 1.0E-45 A2.m4.s3.item-4.kg-1; gKAmax = 0.8 1.0E-57 A2.m6.s3.item-5.kg-1; gK23max = 0.0039 1.0E-33 A2.m2.s3.item-3.kg-1; gCaP2max = 0.04 1.0E-9 A2.s3.item-1.kg-1.m-2; drivepump_unit = 1000 0.001; drive_unit = 1e+06 1.0E-6; Ca_basal = 0.04 uM; bufferon = 1 1; v_UC1M = 0 1
gCaP2maxrc = 0.482181; gCaTmaxrc = 0.180818; gCaEmaxrc = 0.964362; gCaP2maxsoma = 0.005 1.0E-9 A2.s3.item-1.kg-1.m-2; D_on = 1 uM-1.s-1; E = -10 mV; gmax = 1.3 nS; Jch = 1.51685 um.s-1; t1 = 0.1 s; t2 = 0.105 s; JchD = 0.702247 um.s-1; dI = 20 uM
Kact = 0.3 uM; h_ER_AM = 0; biochemSpineOn = 1 1; spineElectrophysiolon = 1 1; spineBiochemon = 1 1; pi = 3.142; rdendrite = 1 um; rho = 250; A_dendritecrosssection = (pi * (rdendrite ^ 2.0)) um2; lmaindendrite = 18; rsoma = 11; l_mainden_soma = (0.5 * (lmaindendrite + (2.0 * rsoma)))
lsmoothdistaldendriteshort = 44; l_mainden_smoothdistdenshort = (0.5 * (lmaindendrite + lsmoothdistaldendriteshort)); A_smoothdistaldendriteshort = (pi * rsmoothdistaldendriteshort * rsmoothdistaldendriteshort); lsmoothdistaldendritelong = 74; l_distdenshort_distdenlong = (0.5 * (lsmoothdistaldendriteshort + lsmoothdistaldendritelong)); A_smoothdistaldendritelong = (pi * rsmoothdistaldendritelong * rsmoothdistaldendritelong); A_maindendrite = (pi * rmaindendrite * rmaindendrite) um2; lspinydistaldendrite = 9.02; l_spinydistden_distdenlong = (0.5 * (lsmoothdistaldendritelong + lspinydistaldendrite)); ladjacentdendrite = 27.98; l_spinydistden_adjden = (0.5 * (lspinydistaldendrite + ladjacentdendrite)); A_spinydistaldendrite = (pi * rspinydistaldendrite * rspinydistaldendrite)
A_adjacentdendrite = (pi * radjacentdendrite * radjacentdendrite); rspine = 0.285; l_spine_adjden = (0.5 * ((2.0 * rspine) + ladjacentdendrite)); lio1sp = 95 um; lio1sm = 140.5; lio2sm = 82.5 um; lio2sp = 159 um; lio3sm = 33 um; lio3sp = 69 um; lio4sm = 134 um; lio4sp = 204 um; lio5sp = 21 um
lio6sp = 36 um; l_mainden_IO1sm = (0.5 * (lmaindendrite + lio1sm)); rmaindendrite = 2; R_maindendrite = (rho * lmaindendrite / A_maindendrite) kg.m2.A-2.s-3; rio1sm = 3.87; rio1sp = 2.815 um; rio2sm = 2.425 um; rio2sp = 2.67 um; rio3sm = 1.315 um; rio3sp = 1.835 um; rio4sm = 2.375 um; rio4sp = 2.63582 um
rio5sp = 0.959439 um; rio6sp = 0.93 um; A_io1sp = (pi * rio1sp * rio1sp) um2; A_io2sm = (pi * rio2sm * rio2sm) um2; A_io2sp = (pi * rio2sp * rio2sp) um2; A_io3sm = (pi * rio3sm * rio3sm) um2; A_io4sm = (pi * rio4sm * rio4sm) um2; A_io3sp = (pi * rio3sp * rio3sp) um2; A_io4sp = (pi * rio4sp * rio4sp) um2; A_io5sp = (pi * rio5sp * rio5sp) um2; A_io6sp = (pi * rio6sp * rio6sp) um2; A_io1sm = (pi * rio1sm * rio1sm)
R_IO1sm = (rho * lio1sm / A_io1sm) 1000000000 kg.m2.A-2.s-3; R_from_Main_Dendrite_to_IO1sm = (0.5 * (R_maindendrite + R_IO1sm)) 1000000000 kg.m2.A-2.s-3; R_IO1sp = (rho * lio1sp / A_io1sp) 1000000000 kg.m2.A-2.s-3; R_IO2sm = (rho * lio2sm / A_io2sm) 1000000000 kg.m2.A-2.s-3; R_from_IO2sm_to_IO1sm = (0.5 * (R_IO2sm + R_IO1sm)); R_IO2sp = (rho * lio2sp / A_io2sp) 1000000000 kg.m2.A-2.s-3; R_IO3sm = (rho * lio3sm / A_io3sm) 1000000000 kg.m2.A-2.s-3; R_smoothdistaldendriteshort = (rho * lsmoothdistaldendriteshort / A_smoothdistaldendriteshort) 1000000000 kg.m2.A-2.s-3; R_from_IO3sm_to_smoothdistdenshort = (0.5 * (R_IO3sm + R_smoothdistaldendriteshort)) 1000000000 kg.m2.A-2.s-3; R_from_IO2sm_to_IO2sp = (0.5 * (R_IO2sm + R_IO2sp)) 1000000000 kg.m2.A-2.s-3; R_IO3sp = (rho * lio3sp / A_io3sp) 1000000000 kg.m2.A-2.s-3; R_from_IO3sm_to_IO3sp = (0.5 * (R_IO3sm + R_IO3sp)) 1000000000 kg.m2.A-2.s-3
R_smoothdistaldendritelong = (rho * lsmoothdistaldendritelong / A_smoothdistaldendritelong) 1000000000 kg.m2.A-2.s-3; R_IO4sm = (rho * lio4sm / A_io4sm) 1000000000 kg.m2.A-2.s-3; R_IO4sp = (rho * lio4sp / A_io4sp) 1000000000 kg.m2.A-2.s-3; R_from_IO4sm_to_IO4sp = (0.5 * (R_IO4sm + R_IO4sp)) 1000000000 kg.m2.A-2.s-3; R_IO5sp = (rho * lio5sp / A_io5sp) 1000000000 kg.m2.A-2.s-3; R_spinydistaldendrite = (rho * lspinydistaldendrite / A_spinydistaldendrite) 1000000000 kg.m2.A-2.s-3; R_from_Spiny_Distal_Dendrite_to_IO5sp = (0.5 * (R_spinydistaldendrite + R_IO5sp)) 1000000000 kg.m2.A-2.s-3; R_IO6sp = (rho * lio6sp / A_io6sp) 1000000000 kg.m2.A-2.s-3; R_adjacentdendrite = (rho * ladjacentdendrite / A_adjacentdendrite) 1000000000 kg.m2.A-2.s-3; R_from_Adjacent_Dendrite_to_IO6sp = (0.5 * (R_adjacentdendrite + R_IO6sp)) 1000000000 kg.m2.A-2.s-3; R_from_IO4sm_to_smoothdistdenlong = (0.5 * (R_IO4sm + R_smoothdistaldendritelong)) 1000000000 kg.m2.A-2.s-3; gCaP2maxIO1sp = 0.211313
gCaTmaxIO1sp = 0.0792423; gCaEmaxIO1sp = 0.422626; gCaP2maxIO1sm = 0.0420989; gCaTmaxIO1sm = 0.0157871; gCaEmaxIO1sm = 0.0841978; gCaP2maxIO2sm = 0.0365552; gCaEmaxIO2sm = 0.0731103; gCaTmaxIO2sm = 0.0137082; gCaP2maxIO2sp = 0.173587; gCaTmaxIO2sp = 0.065095; gCaEmaxIO2sp = 0.347173; gCaP2maxIO3sm = 0.0257884
gCaTmaxIO3sm = 0.00967064; gCaEmaxIO3sm = 0.0515767; gCaP2maxIO3sp = 0.0843995; gCaTmaxIO3sp = 0.0316498; gCaEmaxIO3sp = 0.168799; gCaP2maxIO4sm = 0.0337616; gCaTmaxIO4sm = 0.0126606; gCaEmaxIO4sm = 0.0675232; gCaP2maxIO4sp = 0.112879; gCaTmaxIO4sp = 0.0423298; gCaEmaxIO4sp = 0.225759; gCaP2maxIO5sp = 0.0490366
gCaTmaxIO5sp = 0.0183887; gCaEmaxIO5sp = 0.0980732; gCaP2maxIO6sp = 0.0515759; gCaTmaxIO6sp = 0.019341; gCaEmaxIO6sp = 0.103152; A_soma = (pi * rsoma * rsoma); R_soma = (2.0 * rho * rsoma / A_soma) 1000000000 kg.m2.A-2.s-3; R_from_Main_Dendrite_to_soma = (0.5 * (R_maindendrite + R_soma)) 1000000000 kg.m2.A-2.s-3; R_from_Main_Dendrite_to_smoothdistdenshort = (0.5 * (R_maindendrite + R_smoothdistaldendriteshort)); R_from_Smooth_Distal_Dendrite_Short_to_smoothdistdenlong = (0.5 * (R_smoothdistaldendritelong + R_smoothdistaldendriteshort)); R_from_Spiny_Distal_Dendrite_to_smoothdistdenlong = (0.5 * (R_spinydistaldendrite + R_smoothdistaldendritelong)); R_from_Spiny_Distal_Dendrite_to_adjden = (0.5 * (R_spinydistaldendrite + R_adjacentdendrite))
R_from_Spine_to_adjden = (0.5 * (R_adjacentdendrite + R_spine)) 0.1 kg.m2.A-2.s-3; A_spine = (pi * (rspine ^ 2.0)) um2; R_spine = (2.0 * rho * rspine / A_spine); pAscale = 100000 1; hyp_dep = 1; onsetIClamp = 90.02 s; durationIClamp = 0.4 s; intercompson = 1; R_from_IO1sp_to_IO1sm = (0.5 * (R_IO1sp + R_IO1sm)); radjacentdendrite = 0.7 um; rsmoothdistaldendritelong = 2.65 um; rsmoothdistaldendriteshort = 2.5 um
rspinydistaldendrite = 1 um; scaleGate = 1000 1; MM_IO2sm = 0; R_from_MM_to_IO2sp = (0.5 * (R_maindendrite + R_IO2sm)); R_from_MM_to_IO2sm = (0.5 * (R_maindendrite + R_IO2sm)); gscale = 1 1.0E-57 A2.m6.s3.item-5.kg-1; cad_IO2sm = 1; gL_io2sm = 0 1.0E-57 A2.m6.s3.item-5.kg-1; gcap2max_io2sm = 0.0365552 1.0E48 item4.m-8; gcatmax_io2sm = 0.0137082; gcaemax_io2sm = 0.0731103; Cscale = 1
Jmax2 = 21000 1.0E-57 m6.mol.item-4.s-1; CFdrivechannelon = 1 1000 m3.s.mol-1; rneck = 0.1; lneck = 0.66; alpha_mCaE = 0.00130052; alpha_hCaE = 0.00247185; beta_mCaE = 0.179995; beta_hCaE = 0.013383; alpha_mCaP2 = 0.0197174; beta_mCaP2 = 21.1854; alpha_mCaT = 0.00130052; beta_mCaT = 0.179828
alpha_hCaT = 0.00242492; beta_hCaT = 0.0274176; CaShellinit = 4.0601 uM; alpha_zK23 = (20.0 / CaShellinit); zinf_K23 = (1.0 / (1.0 + alpha_zK23)); beta_mK23 = 40.0341; minf_K23 = (25.0 / (25.0 + beta_mK23)); alpha_zKC3 = (400.0 / CaShellinit); beta_mKC3 = 109.077; zinf_KC3 = (1.0 / (1.0 + alpha_zKC3)); minf_KC3 = (7.5 / (7.5 + beta_mKC3)); alpha_mKA = 0.0452137
beta_mKA = 0.489961; alpha_hKA = 0.0157933; beta_hKA = 0.00539762; minf_Kh = 0.188905; minf_KM = 0.0362637; alpha_mKhh = 0.0492945; beta_mKhh = 0.129452; alpha_mKD = 0.143565; beta_mKD = 3.64596; alpha_hKD = 9.89835e-05; beta_hKD = 0.0047844; alpha_mNaP = 0.933457
beta_mNaP = 19.3236; alpha_hNaF = 0.0512857; beta_hNaF = 0.146837; alpha_mNaF = 0.065569; beta_mNaF = 8.05192; minf_CaE = (alpha_mCaE / (alpha_mCaE + beta_mCaE)); minf_mCaP2 = (alpha_mCaP2 / (alpha_mCaP2 + beta_mCaP2)); minf_mCaT = (alpha_mCaT / (alpha_mCaT + beta_mCaT)); minf_mKA = (alpha_mKA / (alpha_mKA + beta_mKA)); minf_KD = (alpha_mKD / (alpha_mKD + beta_mKD)); minf_Khh = (alpha_mKhh / (alpha_mKhh + beta_mKhh)); minf_NaF = (alpha_mNaF / (alpha_mNaF + beta_mNaF))
minf_NaP = (alpha_mNaP / (alpha_mNaP + beta_mNaP)); hinf_CaE = (alpha_hCaE / (alpha_hCaE + beta_hCaE)); hinf_CaT = (alpha_hCaT / (alpha_hCaT + beta_hCaT)); hinf_KA = (alpha_hKA / (alpha_hKA + beta_hKA)); hinf_KD = (alpha_hKD / (alpha_hKD + beta_hKD)); hinf_NaF = (alpha_hNaF / (alpha_hNaF + beta_hNaF)); scaletau = 1000; PM_MM = 0 1; AM_SM = 0 1.0E-10; gK23maxIO2sm = 0.00356413 1.0E-33 A2.m2.s3.item-3.kg-1; Na_extracellular = 152437; Na_intracellular = 9571.04
unitscale = 1e-11; kglobaladjust = 1; k = 9.355e-07; E2 = 0.0255331 1000 A.s3.kg-1.m-2; c2 = (Na_extracellular ^ 3.0); E1 = 0.0131538 1000 A.s3.kg-1.m-2; c1 = (Na_intracellular ^ 3.0); s = 1 1; cgbon = 1 uM-1.s-1; gCaP2 = (gCaP2max * mCaP2_SM) nS.um-2; Kfsize = 10 1; ICpeptideon = 0 uM-1.s-1
ICon = 0 uM-1.s-1; Kfsizemutant = 20 1; Kfsizemutantpeptide = 20 1